MT-CO3: innate immunity interactions
Curated in InnateDB. Organism: Homo sapiens.

ELANE interacts with MT-CO3 (physical association). two hybrid, PMID 19506020